dolichyl-P-Glc:Man9GlcNAc2-PP-dolichol alpha-1,3-glucosyltransferase
Rhea reaction RHEA:30635

Enzyme classification: EC 2.4.1.267, dolichyl-P-Glc:Man9GlcNAc2-PP-dolichol alpha-1,3-glucosyltransferase
Equation: an alpha-D-Man-(1->2)-alpha-D-Man-(1->2)-alpha-D-Man-(1->3)-[alpha-D-Man-(1->2)-alpha-D-Man-(1->3)-[alpha-D-Man-(1->2)-alpha-D-Man-(1->6)]-alpha-D-Man-(1->6)]-beta-D-Man-(1->4)-beta-D-GlcNAc-(1->4)-alpha-D-GlcNAc-diphospho-di-trans,poly-cis-dolichol + a di-trans,poly-cis-dolichyl beta-D-glucosyl phosphate = an alpha-D-Glc-(1->3)-alpha-D-Man-(1->2)-alpha-D-Man-(1->2)-alpha-D-Man-(1->3)-[alpha-D-Man-(1->2)-alpha-D-Man-(1->3)-[alpha-D-Man-(1->2)-alpha-D-Man-(1->6)]-alpha-D-Man-(1->6)]-beta-D-Man-(1->4)-beta-D-GlcNAc-(1->4)-alpha-D-GlcNAc-diphospho-di-trans,poly-cis-dolichol + a di-trans,poly-cis-dolichyl phosphate + H(+)
Participants:
- an alpha-D-Man-(1->2)-alpha-D-Man-(1->2)-alpha-D-Man-(1->3)-[alpha-D-Man-(1->2)-alpha-D-Man-(1->3)-[alpha-D-Man-(1->2)-alpha-D-Man-(1->6)]-alpha-D-Man-(1->6)]-beta-D-Man-(1->4)-beta-D-GlcNAc-(1->4)-alpha-D-GlcNAc-diphospho-di-trans,poly-cis-dolichol: POLYMER:19520; formula C90H152N2O62P2(C5H8)n-1, charge (-2)(0)n-1; polymer of CHEBI:132520
- a di-trans,poly-cis-dolichyl beta-D-glucosyl phosphate: POLYMER:19502; formula C26H46O9P(C5H8)n-1, charge (-1)(0)n-1; polymer of CHEBI:57525
- an alpha-D-Glc-(1->3)-alpha-D-Man-(1->2)-alpha-D-Man-(1->2)-alpha-D-Man-(1->3)-[alpha-D-Man-(1->2)-alpha-D-Man-(1->3)-[alpha-D-Man-(1->2)-alpha-D-Man-(1->6)]-alpha-D-Man-(1->6)]-beta-D-Man-(1->4)-beta-D-GlcNAc-(1->4)-alpha-D-GlcNAc-diphospho-di-trans,poly-cis-dolichol: POLYMER:19521; formula C96H162N2O67P2(C5H8)n-1, charge (-2)(0)n-1; polymer of CHEBI:132521
- a di-trans,poly-cis-dolichyl phosphate: POLYMER:19498; formula C20H35O4P(C5H8)n-1, charge (-2)(0)n-1; polymer of CHEBI:57683
- H(+) [hydron]: CHEBI:15378; formula H, charge 1; SMILES [H+]
Status: approved, chemically balanced.
Gene Ontology function: GO:0042281 dolichyl pyrophosphate Man9GlcNAc2 alpha-1,3-glucosyltransferase activity
Cross-references: MetaCyc RXN-5470; KEGG R06262

Enzymes curated in Swiss-Prot (11 proteins, 11 organisms):
- Homo sapiens (Human): ALG6, Dolichyl pyrophosphate Man9GlcNAc2 alpha-1,3-glucosyltransferase (Q9Y672; physiological direction left-to-right; experimental; PMID:10359825, PMID:25792706)
- Saccharomyces cerevisiae (strain ATCC 204508 / S288c) (Baker's yeast): ALG6, Dolichyl pyrophosphate Man9GlcNAc2 alpha-1,3-glucosyltransferase (Q12001; physiological direction left-to-right; experimental; PMID:8877369)
- Arabidopsis thaliana (Mouse-ear cress): At5g38460, Probable dolichyl pyrophosphate Man9GlcNAc2 alpha-1,3-glucosyltransferase (Q9FF17)
- Caenorhabditis elegans: algn-6, Probable dolichyl pyrophosphate Man9GlcNAc2 alpha-1,3-glucosyltransferase (Q09226; by similarity)
- Dictyostelium discoideum (Social amoeba): alg6, Probable dolichyl pyrophosphate Man9GlcNAc2 alpha-1,3-glucosyltransferase (Q54QG6; physiological direction left-to-right; by similarity)
- Drosophila melanogaster (Fruit fly): gny, Probable dolichyl pyrophosphate Man9GlcNAc2 alpha-1,3-glucosyltransferase (Q9VKX7)
- Gallus gallus (Chicken): ALG6, Dolichyl pyrophosphate Man9GlcNAc2 alpha-1,3-glucosyltransferase (Q802T2; physiological direction left-to-right; by similarity)
- Mus musculus (Mouse): Alg6, Dolichyl pyrophosphate Man9GlcNAc2 alpha-1,3-glucosyltransferase (Q3TAE8; physiological direction left-to-right; by similarity)
- Pongo abelii (Sumatran orangutan) (Pongo pygmaeus abelii): ALG6, Dolichyl pyrophosphate Man9GlcNAc2 alpha-1,3-glucosyltransferase (Q5NVS8; physiological direction left-to-right; by similarity)
- Rattus norvegicus (Rat): Alg6, Dolichyl pyrophosphate Man9GlcNAc2 alpha-1,3-glucosyltransferase (Q3T1L5; physiological direction left-to-right; by similarity)
- Schizosaccharomyces pombe (strain 972 / ATCC 24843) (Fission yeast): alg6, Probable dolichyl pyrophosphate Man9GlcNAc2 alpha-1,3-glucosyltransferase (O43053; physiological direction left-to-right; by similarity)

Literature: PMID:6423630, PMID:8877369
